Reaction: 2 H(+) + 12-oxo-20-hydroxy-leukotriene B4 + O2 + NADPH = 12-oxo-20-dihydroxy-leukotriene B4 + NADP(+) + H2O
Mass and charge balanced.

The same reaction in each source database:
- BiGG: H2O H2O + Nicotinamide adenine dinucleotide phosphate + 12-oxo-20-dihydroxy-leukotriene B4 = H+ + Nicotinamide adenine dinucleotide phosphate - reduced + O2 O2 + 12-oxo-20-hydroxy-leukotriene B4
- VMH: O2 + h + Nicotinamide adenine dinucleotide phosphate - reduced + 12-oxo-20-hydroxy-leukotriene B4 => Water + Nicotinamide adenine dinucleotide phosphate + 12-oxo-20-dihydroxy-leukotriene B4

Names: RE3019

Source identifiers: BiGG RE3019C, BiGG RE3019R, VMH RE3019C, VMH RE3019R
MetaNetX MNXR103773
